Candidate Homo sapiens genes, from OCR of the figure and alias matching: TREH

Caption: Trehalose metabolism in E. coli under hyper- and hypotonic conditions (figure adapted from Purvis et al., ; Li et al., ). Detail of enzymes described in text.
Paper: Trends in bacterial trehalose metabolism and significant nodes of metabolic pathway in the direction of trehalose accumulation. Rohit Ruhal, et al. Microb Biotechnol. 2013 Sep;6(5):493-502. PMC3918152, F4
Pathway figure: Trehalose metabolism in E. coli under hyper- and hypotonic conditions (figure adapted from Purvis et al., ; Li et al., )
